EC 1.14.13.168: indole-3-pyruvate monooxygenase

Class: Oxidoreductases (EC 1.-.-.-) > Acting on paired donors, with incorporation or reduction of molecular oxygen. The oxygen incorporated need not be derived from O2 (EC 1.14.-.-) > With NADH or NADPH as one donor, and incorporation of one atom of oxygen (EC 1.14.13.-)
Reaction catalysed:
- indole-3-pyruvate + NADPH + O2 + H(+) = (indol-3-yl)acetate + CO2 + NADP(+) + H2O
Rhea reactions: indole-3-pyruvate + NADPH + O2 + H(+) = (indol-3-yl)acetate + CO2 + NADP(+) + H2O (RHEA:34331)
Comments:
- This plant enzyme, along with EC 2.6.1.99, is responsible for the biosynthesis of the plant hormone indole-3-acetate from L-tryptophan.
Cofactors recorded on its proteins: FAD (15)
Pathways recorded on its proteins:
- Plant hormone metabolism; auxin biosynthesis (11)

Swiss-Prot proteins (15 in 3 organisms):
- Arabidopsis thaliana (Mouse-ear cress): YUC10 (Q9FVQ0), YUC11 (Q9LPL3), YUC1 (Q9SZY8), YUC2 (Q9SVQ1), YUC3 (O23024), YUC4 (Q9LFM5), YUC5 (Q9LKC0), YUC6 (Q8VZ59), YUC7 (O49312), YUC8 (Q9SVU0), YUC9 (O64489)
- Oryza sativa subsp. indica (Rice): YUCCA8 (B8ANW0)
- Oryza sativa subsp. japonica (Rice): YUCCA1 (A0A0P0V5U9), YUCCA4 (Q9LG41), YUCCA8 (Q10RE2)
